# Pirinixic acid
KEGG compound C15617

Properties
  Formula: C14H14ClN3O2S
  Exact mass: 323.0495
  Mol weight: 323.80

Cross-references
  CAS: 50892-23-4
  PubChem: 17396608
  ChEBI: 32509
  PDB-CCD: WY1[PDBj]
  NIKKAJI: J10.256C
